Relations of Homo sapiens CHTOP in PhosphoSitePlus, through Pathway Commons

CHTOP has its phosphorylation controlled by CHEK1 [PMID 21851590].